TRIM27
Type: protein
Organism: Homo sapiens
Identifier: P14373
Protein name: Zinc finger protein RFP

Curated causal relations that act on it:
MAGEL2 (MAGE-like protein 2) up-regulates the activity of TRIM27 by binding.
  Evidence (PMID 23452853; Homo sapiens): MAGE proteins are a family of proteins that contain a conserved domain known as the MAGE homology domain. Recently, we showed that MAGE proteins function biochemically to bind to and enhance the activity of E3 RING ubiquitin ligases. The E3 RING ubiquitin ligase TRIM27 was identified as a major binding partner of MAGE-L2.

Ub:E2 (complex: E2 conjugating enzyme, Ubiquitin) up-regulates the activity of TRIM27 by ubiquitination.
  Evidence (PMID 34199813; Homo sapiens): The ubiquitination process is mediated sequentially by three classes of enzymes consisting of a Ub-activating enzyme E1, a Ub-conjugating enzyme E2, and a Ub ligase E3. Ub is first activated by E1 in an adenosine 5′-triphosphate (ATP)-dependent manner t

miR-183 (non-coding RNA) destabilizes TRIM27 by post transcriptional regulation.
  Evidence (PMID 31694919; Homo sapiens, HEK-293 cell): We also found that the miR-183 cluster activates the IFN pathway and inhibits vesicular stomatitis virus infection by directly targeting several negative regulators of IRF3 and STAT1 activities, including protein phosphatase 2A (PPP2CA) and tripartite motif-containing 27 (TRIM27).